Extracellular exchange in Escherichia coli O157:H7 str. Sakai
Subsystem of iECs_1301, a genome-scale metabolic model of Escherichia coli O157:H7 str. Sakai. It holds 384 reactions.

Boundary reactions, extracellular space, leaves the system: N-Acetylneuraminate; O-Acetyl-L-serine; N-Acetyl-D-mannosamine; 4-Amino-4-deoxy-L-arabinose modified core oligosaccharide lipid A; Adenine; N-Acetylmuramate; Adenosine; Adenosylcobalamin; Silver; Agmatine; (R)-Propane-1,2-diol; 2-Oxoglutarate; (S)-Propane-1,2-diol; 1,4-alpha-D-glucan; Beta-Alanine; 1,5-Diaminopentane; 2',3'-Cyclic AMP; 2',3'-Cyclic CMP; D-Alanine; Fe(III)dicitrate; 2',3'-Cyclic GMP; 2',3'-Cyclic UMP; Ferric 2,3-dihydroxybenzoylserine; 2,3-diaminopropionate; L-Alanine; Meso-2,6-Diaminoheptanedioate; 2-Dehydro-3-deoxy-D-gluconate; 3,4-Dihydroxyphenylacetaldehyde; 3 AMP; 3 CMP; Guanosine 3 phosphate; 3-hydroxycinnamic acid; 3-Hydroxypropanoate; 3-(3-hydroxy-phenyl)propionate; Fe(III)hydroxamate; Fe(III)hydoxamate, unloaded; Ferrichrome; Ferrichrome minus Fe(III); Fe-enterobactin; Generic ferrioxamine-Fe-III; Ferroxamine minus Fe(3); Formate; D-Fructose; Fructoselysine; 3 UMP; 4-Aminobutanoate; 4-Hydroxyphenylacetaldehyde; D-Fructuronate; 5-Dehydro-D-gluconate; L-Fucose; D-Alanyl-D-alanine; Fumarate; Fusidic acid; D-Glucose 1-phosphate; 5-Methylthio-D-ribose; L-alanine-D-glutamate; L-alanine-D-glutamate-meso-2,6-diaminoheptanedioate; L-alanine-D-glutamate-meso-2,6-diaminoheptanedioate-D-alanine; L-alanine-L-glutamate; Sn-Glycero-3-phosphocholine; Sn-Glycero-3-phosphoethanolamine; Glycerophosphoglycerol; Sn-Glycero-3-phospho-1-inositol; Glycerophosphoserine; D-Glucose 6-phosphate; Acetate; Acetoacetate; Acetaldehyde; N-Acetyl-D-galactosamine; N-Acetyl-D-galactosamine 1-phosphate; N-Acetyl-D-glucosamine; N-Acetyl-D-glucosamine 1-phosphate; D-Galactose; Beta D-Galactose; D-Allose; Alpha-D-Galactose 1-phosphate; D-Galactarate; D-Galactonate; L-Galactonate; Allantoin; Galactitol; D-Galacturonate; D-Glucosamine; AMP; D-Glucosamine 6-phosphate; Gamma-butyrobetaine; N-Acetyl-D-glucosamine(anhydrous)N-Acetylmuramic acid; GDP; L-Lactate; Lactose; L-Leucine; L-Arabinose; KDO(2)-lipid (A); D-Gluconate; D-Glucarate; D-Glucuronate; Cold adapted KDO(2)-lipid (A); Lipoate; L-Lysine; L-Lyxose; D-Malate; D-Glucuronate 1-phosphate; L-Glutamine; L-Glutamate; Glycine; D-Glyceraldehyde; L-Malate; Arbutin; Maltose; Maltohexaose; Glycine betaine; Glycerol; (R)-Glycerate; Maltopentaose; Glycerol 2-phosphate; Aerobactin minus Fe3; Glycerol 3-phosphate; Maltotriose; Maltotetraose; Glycolate; D-Mannose; Aerobactin; D-Mannose 6-phosphate; 2(alpha-D-Mannosyl)-D-glycerate; GMP; L-Arginine; Guanosine; Oxidized glutathione; Melibiose; Methanol; D-Methionine; Reduced glutathione; L-Ascorbate; GTP; L-Methionine; L-methionine-R-sulfoxide; L-Methionine Sulfoxide; Minocycline; Myo-Inositol hexakisphosphate; Guanine; Hydrogen; S-Methyl-L-methionine; L-Asparagine; D-Mannitol; Hydrogen peroxide; Hydrogen sulfide; Hepta-acylated core oligosaccharide lipid A (E. coli); Methanesulfonate; Arsenite; Nitrous oxide.
Boundary reactions, extracellular space, leaves the system: Hepta-acylated KDO(2)-lipid (A); L-Aspartate; Hexadecanoate (n-C16:0); Nicotinate; Hexadecenoate (n-C16:1); Biotin; Mercury charged 2; NMN; L-Histidine; Butyrate (n-C4:0); L-Homoserine; Nitric oxide; Nitrite; Butanesulfonate; Nitrate; Novobiocin; (O16 antigen)x4 core oligosaccharide lipid A; Superoxide anion; Hexanoate (n-C6:0); Hypoxanthine; L-Idonate; L-Isoleucine; IMP; Indole; Myo-Inositol; Octadecanoate (n-C18:0); Octadecenoate (n-C18:1); Inosine; Isethionic acid; Octanoate (n-C8:0); Ornithine; Orotate; Cobinamide; Phenylacetaldehyde; KDO(2)-lipid IV(A); D-Lactate; Phenethylamine; L-Phenylalanine; Protoheme; Cadmium; (R)-Pantothenate; Sulfite; Cys Gly; Spermidine; Propionate (n-C3:0); Propanal; Phenylpropanoate; Succinate; Sucrose; Sulfoacetate; Phosphonate; L-Proline; L-Prolinylglycine; Psicoselysine; D-tartrate; L-tartrate; O-Phospho-L-serine; Choline; Putrescine; Pyridoxamine; Taurine; Thiocyanate; Thiamin; Pyridoxal; L-Threonine; Pyridoxine; N,N'-diacetylchitobiose; Pyruvate; L-Threonine O-3-phosphate; Thymine; Citrate; Thymidine; Trimethylamine; Quinate; Alpha-D-Ribose 5-phosphate; Rifampin; Trimethylamine N-oxide; Trehalose; L-Tryptophan; D-Ribose; L-Rhamnose; Chloramphenicol; D-Sorbitol; D-Serine; L-Serine; Shikimate; Sulfur dioxide; Thiosulfate; Tetradecanoate (n-C14:0); Tetradecenoate (n-C14:1); Tetracycline; CMP; Tyramine; L-Tyrosine; Phosphotyrosine; UDP-N-acetyl-D-glucosamine; UDP-N-acetyl-D-galactosamine; UDPglucose; UDPgalactose; UDP-D-glucuronate; UMP; Uracil; Core oligosaccharide lipid A; Urea; Uridine; L-Valine; Xanthine; Xanthosine 5'-phosphate; Xanthosine; D-Xylose; L-Xylulose; Core oligosaccharide lipid A diphosphate; Coprogen; Coprogen unloaded (no Fe(III)); L-Carnitine; D-Carnitine; Cytosine; Cu+; Hydrogen cyanide; Cyanate; D-Cysteine; L-Cysteine; Cytidine; Deoxyadenosine; DAMP; Decanoate (n-C10:0); DCMP; Deoxycytidine; Dodecanoate (n-C12:0); DGMP; Deoxyguanosine; Dihydroxyacetone; DIMP C10H12N4O7P; Deoxyinosine; Dimethyl sulfide; Dimethyl sulfoxide; Dopamine; Doxorubicin; DTMP; DUMP; Deoxyuridine; (enterobacterial common antigen)x4 core oligosaccharide lipid A; Phosphoethanolamine KDO(2)-lipid (A); Enterochelin; Ethanolamine; Ethanesulfonate; Ethanol; D-Fructose 6-phosphate; Formaldehyde; Trithionate.
Boundary reactions, extracellular space, leaves the system: 4-Hydroxy-L-threonine; Ferrioxamine-E-fe; Ferrioxamine-E; Phosphoenolpyruvate; 4-Hydroxyphenylacetate; 4-Aminobenzoate; 2-3-dihydroxybenzoylserine trimer; Cis-Aconitate; Tetrathionate; Tricarballylate; Salmochelin-S4; Ferrioxamine-B; Ferrioxamine-G-fe; D-Tagatose; Oxaloacetate; Salmochelin-S2-Fe-III; Iron; KO-KDO-LIPID A; L Cystine; 3 Hydroxyphenylacetic acid; 2-3-dihydroxybenzoylserine trimer-Fe-III; Salmochelin-S2; 4 Hydroxyphenylacetic acid; Deoxyribose; Ferrioxamine-B-fe; Salmochelin-S4-Fe-III; 3 Nitrotyramine; D-Glycerate 2-phosphate; 6 Aminopenicillanic acid; N Ribosylnicotinamide; Aminoimidazole-riboside; Formamide; 1-deoxy-D-xylulose; Membrane LPS mixture; Penicillin G; Phenylacetic acid; Salmochelin-SX; 2-Aminoethylphosphonate; 3-Phospho-D-glycerate; Isocitrate; Salicin; D Galactosamine; Raffinose; O-antigen-x20-core-oligosaccharide-lipid-A; Residual-atoms-of-reaction-DMBZIDSYN; O6 antigen x4 core oligosaccharide lipid A; D Arabinose; Undecaprenyl diphosphate galactose-rhamnose-mannose-abequose; Undecaprenyl diphosphate galactose-rhamnose-mannose-abequose-acetyl; L-gulonate; Ferrioxamine-G; Diacetyl C4H6O2; Cellobiose; R R 2 3 Butanediol C4H10O2; 1,3-Propanediol; Ribitol; Benzoate; D-Arabitol.
Boundary reactions, extracellular space, both ways: Iron (Fe3+); D-Glucose; Magnesium; H+; H2O; Manganese; Molybdate; Sodium; Ammonium; Nickel; O2; Calcium; Potassium; Cob(I)alamin; Phosphate; Sulfate; Chloride; Selenate; Selenite; Tungstate; CO2; Co2+; Zinc; Copper; Fe2+.
Boundary reactions, extracellular space, closed by default: Chitobiose.